apilimod
organism not stated, Comparative Toxicogenomics Database, MeSH C504227

Apilimod results in decreased activity of protein:
- PIKFYVE (PMID 28350209)

Effects on cell and tissue processes:
- apilimod results in decreased phagosome acidification, in Macrophages (PMID 30295876)
- MCOLN1 protein inhibits the reaction [apilimod results in decreased phagosome acidification], in Macrophages (PMID 30295876)
